Physiology and pathophysiology of copper transport and metabolism
Therapeutic strategies in Wilson disease: pathophysiology and mode of action. Wolfgang Stremmel, et al. Ann Transl Med. 2021 Apr;9(8):732. PMC8106045, F1

Physiology and pathophysiology of copper transport and metabolism. Under physiological conditions (left panel), copper uptake in hepatocytes is initiated by the high affinity Ctr1 from the apical side. In the cytosol, copper binds to the chaperon ATOX1 that handles copper to ATP7B as transporter into the trans-Golgi network (TGN). There it is incorporated into apoceruloplasmin and released as copper loaded ceruloplasmin via vesicular export at the basolateral plasma membrane into the blood stream. As alternative pathway, the non-ceruloplasmin copper is secreted by exocytosis and via ATP7B at the canalicular membrane to bile. Non-transported copper is intermittently stored in cytosol within metallothionein. In Wilson disease (right panel), functional ATP7B is missing resulting in backing-up of copper in cytosol. When the metallothionein binding capacity is exceeded, the copper overspill is covered in lysosomes which eventually burst under the burden of generated free radicals. It induces cell injury and release of free copper to blood.

Automatic matches of the figure's words to Homo sapiens gene names (unchecked): CP, ATOX1, ATP7B
